penicillin-insensitive murein DD-endopeptidase
KEGG ortholog K07261
Symbol: mepA
EC: 3.4.24.-

Functional classification:
  KEGG Orthology (KO) > Brite Hierarchies > Protein families: metabolism > Peptidases and inhibitors
  KEGG Orthology (KO) > Brite Hierarchies > Protein families: metabolism > Peptidoglycan biosynthesis and degradation proteins
  Peptidases and inhibitors > Metallo peptidases > Family M74
  Peptidoglycan biosynthesis and degradation proteins > Peptidoglycan biosynthesis and degradation > Endopeptidase

Genes in model organisms:
  Escherichia coli K-12 MG1655: mepA

Cross-references:
  COG: COG3770

References:
  Marcyjaniak M et al. Peptidoglycan amidase MepA is a LAS metallopeptidase. J Biol Chem 279:43982-9 (2004) doi:10.1074/jbc.M406735200
